Coenzyme A biosynthesis in Photobacterium profundum (strain SS9)

Class: Cofactor biosynthesis

Sub-pathway: CoA from (R)-pantothenate
Step 4 of 5: Phosphopantetheine adenylyltransferase, gene coaD (PBPRA0208), UniProt Q6LVM8, EC 2.7.7.3
  (R)-4'-phosphopantetheine + ATP + H(+) = 3'-dephospho-CoA + diphosphate [RHEA:19801]
  Cofactors: Mg(2+)
  Location: Cytoplasm
  Function: Reversibly transfers an adenylyl group from ATP to 4'-phosphopantetheine, yielding dephospho-CoA (dPCoA) and pyrophosphate.
  Evidence for the pathway: by sequence model
Step 5 of 5: Dephospho-CoA kinase, gene coaE (PBPRA3204), UniProt Q6LMG7, EC 2.7.1.24
  3'-dephospho-CoA + ATP = ADP + CoA + H(+) [RHEA:18245]
  Location: Cytoplasm
  Function: Catalyzes the phosphorylation of the 3'-hydroxyl group of dephosphocoenzyme A to form coenzyme A.
  Evidence for the pathway: by sequence model
